SynGO synapse annotation of NPTX2
Organism: Homo sapiens
Type: Gene Ontology causal activity model
Rationale: Fig.2: The extracellular domains of neuronal pentraxin receptor (NPR-ECD) and the secreted neuronal pentraxins NP1 and NARP (NP2) directly bind to GluA1-NTD Fig.3: NPR, NP1, and NARP binding enhances GluA1 function. 1/11/2017 Pim - The action of NP2 is not shown in synaptic setting but in HEK cells. The function of NP2 is inferred to also take place on synaptic AMPARs.. Experimental description: Mouse hippocampal neurons were prepared. 23/6/2017 Pim -All overexpression constructs are of human species: "The constructs encoding cDNAs of hNPR (HsCD00083063), hNP1 (HsCD00296108), and hNARP (HsCD00040444) were obtained from PlasmID (http://plasmid.med.harvard.edu/PLASMID/)." - Species of GluA1-NTD overexpressed protein is not mentioned.

Annotated activities:
1. activity of NPTX2 [PMID 27986928]
   part of: obsolete regulation of postsynaptic neurotransmitter receptor activity (occurs in glutamatergic synapse) [PMID 27986928]

Gene products: NPTX2